UMP biosynthesis via salvage pathway in Methanococcus maripaludis (strain C5 / ATCC BAA-1333)

Class: Pyrimidine metabolism

Sub-pathway: UMP from uracil
Step 1 of 1: Uracil phosphoribosyltransferase, gene upp (MmarC5_0896), UniProt A4FYB9, EC 2.4.2.9
  UMP + diphosphate = 5-phospho-alpha-D-ribose 1-diphosphate + uracil [RHEA:13017]
  Cofactors: Mg(2+)
  Regulation: Allosterically activated by GTP.
  Function: Catalyzes the conversion of uracil and 5-phospho-alpha-D-ribose 1-diphosphate (PRPP) to UMP and diphosphate.
  Evidence for the pathway: by sequence model
